Organism: Homo sapiens
Category: Metabolite Pathway / Drug Action

Description
Sofosbuvir is a direct-acting antiviral agent used to treat specific hepatitis C virus in combination with other anti-viral drugs Hepatitis C virus lipoviroparticles enter target hepatocytes via receptor-mediated endocytosis. The lipoviroparticles attach to LDL-R and SR-B1, and then the virus binds to CD81 and subsequently claudin-1 and occludin, which mediate the late steps of viral entry. The virus is internalized by clathrin-dependent endocytosis. RNA is released from the mature Hepatitis C virion and translated at the rough endoplasmic reticulum into a single Genome polyprotein. The genome polyprotein is cleaved by host and viral proteases into 10 viral proteins. The nucleocapsid protein core and the two envelope proteins E1 and E2 form the N terminus of the polyprotein and are the structural components of HCV virions. The precursor also gives rise to the viroporin p7 and six non-structural (NS) proteins. Sofosbuvir is an inhibitor of the Hepatitis C Virus (HCV) Nonstructural protein 5B, which is an RNA-dependent RNA polymerase. RNA polymerase is required for viral RNA replication and assembly of HCV virions. By binding to nonstructural protein 5B outside of the active site of the enzyme, dasabuvir induces a conformational change. Viral RNA replication complexes localize to lipid raft-containing, detergent-resistant membranes created by the viral protein NS4B. For full viral replication and maturation, nonstructural protein 5B is required so viral RNA replication cannot occur. Envelope glycoproteins are acquired through budding into the endoplasmic reticulum lumen. The immature, non-infective virions are released via the cellular golgi apparatus.

Proteins
Transporter

Genes in the diagram
ABCG2

Compounds and other labels in the diagram
Magnesium; Protein; Ribosome; Zinc (II) ion

References
PMID 21497514, PMID 24882169, PMID 24289735, PMID 25659285, PMID 20801890, PMID 29126136

Pathway: Sofosbuvir Action Pathway (SMP0126154, PW127736)